Pathway figure: NE input on activity of ventral midbrain DA neurons
Paper: The Effects of Locus Coeruleus and Norepinephrine in Methamphetamine Toxicity. Michela Ferrucci, et al. Curr Neuropharmacol. 2013 Jan;11(1):80-94. PMC3580794, Fig. (4)

Caption: Effects of NE input on activity of ventral midbrain DA neurons. The figure shows a mesencephalic DA neuron. The main receptors modulating its activity are reported. The final effect on the DA neuron is the result of the degree/type of activation of each receptor subtype depending on the levels of their endogenous ligands in the extracellular space. A) Basic conditions: NE produces a long-lasting, tonic inhibition via activation of D2 DA autoreceptors placed on neuronal dendrites. At the same time, a short-lasting inhibition of these neurons is produced by metabotropic glutamate receptors (mGluRs), muscarinic receptors (mAChRs), or alpha1 adrenoceptors. These latter three receptor subtypes produce phosphoinositide (PI) hydrolysis. B) METH administration with intact NE fibers: METH causes a robust NE release from axon terminals, and D2 and alpha1 adrenoceptors are activated by the excess of extracellular NE. Prolonged activation of alpha1 adrenoceptors depolarizes DA cells directly and indirectly via cross-desensitization of the inhibitory mGluRs and mAChRs. This occurs due to the convergence of these receptors to produce the hydrolysis of PI, which in the presence of METH is facilitated by the simultaneous release of NE, glutamate and acetylcholine. However, NE significantly reduces the stimulation of DA neurons by the concomitant activation of D2, which inhibits the firing activity of DA neurons. Therefore, the final effect on DA neurons of such NE release is inhibitory. The prevalence of D2-mediated inhibition over alpha1 adrenoceptors activation is supported by data showing that in the absence of NE, increased methamphetamine-induced DA release occurs [, ]. C) METH administration after NE depletion/lesion: When METH administration occurs in the absence of NE (induced either by LC fiber lesion or NE synthesis inhibition) the final effect on DA neurons is an enhanced activation, since these neurons are no longer restrained by D2 stimulation by endogenous NE. D) METH administration in the absence of alpha1 adrenoceptors activity: Alpha1 adrenoceptors antagonists (e.g. prazosin) or knocking out alpha1b adrenoceptors suppress METH-induced DA neuron activation, as testified by a reduction in DA release []. Along with this, METH-induced behavioural effects and DA neurotoxicity are prevented []. This is further confirmed by the finding that mice overexpressing alpha1b adrenoceptors are characterized by spontaneous nigrostriatal DA toxicity []. Alpha1, alpha1 adrenoceptor; Alpha1b, alpha1b adrenoceptors; D2, D2 dopamine receptor; mAChR, muscarinic receptor; METH, methamphetamine; mGluR, metabotropic glutamate receptor; PI, phosphoinositide pathway.
